Polycomb repressive complex 1, RING1-PCGF4-CBX2-PHC3 variant
Organism: Homo sapiens
Complex Portal accession: CPX-7504
Also called: Canonical PRC1 complex; cPRC1.4 complex; RING1A-BMI1-CBX2-PHC3 complex

E3 ubiquitin-protein ligase that acts as a transcriptional repressor by mediating the monoubiquitination of Lys-119 of histone H2A, compacting chromatin, stalling RNA polymerase II and transcriptionally silencing genes critical for development. CBX2 stably binds to mitotic chromosomes, recruiting the canonical PRC1 components and this may be involved in chromosomal segregation and instability. CBX2 may recognize H3K27me3 in the chromatin but this may not be the main driver of its interaction with chromatin.

Properties: The RING1 and PCGF component associate through extensive contacts between partially hydrophilic surfaces of their RING fingers, forming a heterodimeric RING ubiquitin ligase. The Ub-like motif in RING1 binds the CBX protein. Ub-like motifs of PCGF2/4 proteins bind PHC family members. PRC1 aggregates may form in a cooperativity-driven, hierarchical manner, for example through heterodimerization of RING1-RING2. MBT domain (IPR004092) proteins are often found associated with these complexes.

Gene Ontology: heterochromatin formation (GO:0031507); chromatin (GO:0000785); PRC1 complex (GO:0035102); negative regulation of DNA-templated transcription (GO:0045892); histone ubiquitin ligase activity (H2A-K119 specific) (GO:0140862)

Components:
- BMI1 (Polycomb complex protein BMI-1, UniProt P35226)
- RING1 (E3 ubiquitin-protein ligase RING1, UniProt Q06587)
- CBX2 (Chromobox protein homolog 2, UniProt Q14781)
- PHC3 (Polyhomeotic-like protein 3, UniProt Q8NDX5)

EC: 2.3.2.27
Evidence: biological system reconstruction evidence based on inference from background scientific knowledge used in manual assertion (ECO:0005547)
References: PMID 22325352, PMID 28087428, PMID 34680880, PMID 34009336